Twist1 (MGI:MGI:98872)
GO-CAM causal activity model. Organism: Mus musculus.

Annotated activities:
- Twist1 has identical protein binding; input Twist1 [PMID 16502419]
- Twist1 acts causally upstream of or within neuron migration (occurs in cranial ganglion; results in movement of CNS neuron (sensu Vertebrata)) [PMID 15162501]
- Twist1 acts causally upstream of or within embryonic digit morphogenesis [PMID 15030764]
- Twist1 acts causally upstream of or within endocardial cushion morphogenesis [PMID 18539270]
- Twist1 acts causally upstream of or within negative regulation of osteoblast differentiation [PMID 15030764]
- Twist1 acts causally upstream of or within negative regulation of tumor necrosis factor production [PMID 16831897]
- Twist1 acts causally upstream of or within cell differentiation (occurs in hindlimb bud mesenchyme; results in acquisition of features of mesenchymal stem cell) [PMID 12142027]
- Twist1 acts causally upstream of or within neural tube closure [PMID 7729687]
- Twist1 acts causally upstream of or within negative regulation of apoptotic process [PMID 12175489]
- Twist1 acts causally upstream of or within embryonic skeletal system morphogenesis [PMID 15030764]
- Twist1 acts causally upstream of or within embryonic forelimb morphogenesis [PMID 12175489]
- Twist1 acts causally upstream of or within cardiac neural crest cell migration involved in outflow tract morphogenesis [PMID 18539270]
- Twist1 acts causally upstream of or within negative regulation of transcription by RNA polymerase II [PMID 7664846]
- Twist1 acts causally upstream of or within ossification [PMID 15030764]
- Twist1 acts causally upstream of or within osteoblast differentiation [PMID 15030764]
- Twist1 acts causally upstream of or within hindlimb morphogenesis [PMID 10700192]
- Twist1 acts causally upstream of or within in utero embryonic development [PMID 15030764]
- Twist1 acts causally upstream of or within embryonic limb morphogenesis [PMID 15030764]
- Twist1 acts causally upstream of or within cardiac neural crest cell development involved in outflow tract morphogenesis [PMID 18539270]
- Twist1 acts causally upstream of or within cranial suture morphogenesis [PMID 12221714]
- Twist1 acts causally upstream of or within negative regulation of molecular function [PMID 15030764]
- Twist1 acts causally upstream of or within positive regulation of transcription by RNA polymerase II (input Mir214) [PMID 24011070]
- Twist1 acts causally upstream of or within cell differentiation (occurs in forelimb bud mesenchyme; results in acquisition of features of mesenchymal stem cell) [PMID 12142027]
- Twist1 acts causally upstream of or within positive regulation of transcription by RNA polymerase II (input Mir199a-2) [PMID 24011070]
- Twist1 acts causally upstream of or within positive regulation of transcription by RNA polymerase II (input Dnm3os) [PMID 24011070]
- Twist1 acts causally upstream of or within negative regulation of skeletal muscle tissue development [PMID 7958419]
- Twist1 acts causally upstream of or within embryonic cranial skeleton morphogenesis [PMID 15030764]
- Twist1 has protein binding; input Tcf3 [PMID 16502419]
- Twist1 has protein domain specific binding; input Runx2 [PMID 15030764]
Other statements:
- Twist1 (located in nucleus (part of mesenchymal stem cell)) [PMID 16100003]
- Twist1 (located in nucleus (part of somatic stem cell)) [PMID 16100003]